Reaction: 2 PMF [side 1] + 2 cytochrome-C-ox [side 1] + ubiquinol-8 [side 1] = 2 PMF [side 2] + 2 cytochrome-C-red [side 1] + ubiquinone-8 [side 1]
Not balanced or not checked. Transport between compartments.
Compounds:
- PMF (MNXM01; mnx:PMF), H, charge 1, SMILES [H+]
- cytochrome-C-ox (MNXM11246; seedM:cpd16163)
- ubiquinol-8 (MNXM191; chebi:61682), C49H76O4, charge 0, SMILES COC1=C(O)C(C)=C(C/C=C(\C)CC/C=C(\C)CC/C=C(\C)CC/C=C(\C)CC/C=C(\C)CC/C=C(\C)CC/C=C(\C)CCC=C(C)C)C(O)=C1OC
- cytochrome-C-red (MNXM11247; seedM:cpd16162)
- ubiquinone-8 (MNXM1368798; chebi:61683), C49H74O4, charge 0, SMILES COC1=C(OC)C(=O)C(C/C=C(\C)CC/C=C(\C)CC/C=C(\C)CC/C=C(\C)CC/C=C(\C)CC/C=C(\C)CC/C=C(\C)CCC=C(C)C)=C(C)C1=O

The same reaction in each source database:
- ModelSEED: Ubiquinol-8 [outside] + 2 Cytochrome-C-ox [outside] = 2 H+ [inside] + Ubiquinone-8 [outside] + 2 Cytochrome-C-red [outside]

Names: cytochrome-c reductase (ubiquinol: 2 protons)

Source identifiers: ModelSEED rxn14412
MetaNetX MNXR137921
